Automatic matches of the figure's words to Homo sapiens gene names (unchecked): SHH, ADAMTS2, ADAMTS1, ADAMTS12, FAP, MMP14, MMP7, TIMP1

Caption: Schema showing the multiple functions of FOXD1 lineage myofibroblasts in interstitial kidney disease. Pericytes (attached to the endothelium) and resident fibroblasts (red), both derived from FOXD1+ nephrogenic progenitors, transition to become a major source of myofibroblasts in interstitial kidney disease. A poorly defined leukocyte may also contribute to the appearance of myofibroblasts. As myofibroblasts, this cell lineage undergoes major phenotypic changes, acquiring a migratory, highly proliferative phenotype under the early regulation of developmental pathway growth factors including platelet-derived growth factors (PDGFs). Evidence for chromatin remodeling has been documented that serves to enhance the myofibroblast phenotype. Myofibroblasts acquire new actin filament machinery rendering them contractile; they increase synthesis of pathological matrix proteins including fibrillar and non-fibrillar collagens as well as other matrix proteins, processes regulated by the developmental receptor signaling, matrix protein signaling, and inflammatory, hypoxia signaling mechanisms. Factors regulating matrix turnover and stability are highly expressed, and metabolic changes occur, rendering myofibroblasts highly resistant to the hostile metabolic environment. In addition to these roles, myofibroblasts are a major source of inflammatory factors and regulate recruitment of leukocytes. Although resolution of myofibroblast expansion occurs, the mechanisms are currently obscure. ADAMTS, a disintegrin and metalloproteinase with thrombospondin repeats; CTGF, connective tissue growth factor; CTHRC1, collagen triple-helix repeat containing-1; FAP, fibroblast-activated protein; FGFs, fibroblast growth factors; MMP, matrix metalloproteinase; ROS, reactive oxygen species; Shh, sonic hedgehog; TGF-β, transforming growth factor-β.
Paper: The FOXD1 lineage of kidney perivascular cells and myofibroblasts: functions and responses to injury. Ivan G Gomez, et al. Kidney Int Suppl (2011). 2014 Nov;4(1):26-33. PMC4536957, Figure 2
Pathway figure: Schema showing the multiple functions of FOXD1 lineage myofibroblasts in interstitial kidney disease
